3-(2,4-dimethoxybenzylidene)anabaseine
organism not stated, Comparative Toxicogenomics Database, MeSH C088936

Interactions in context:
- 3-(2,4-dimethoxybenzylidene)anabaseine binds to and results in increased activity of CHRNA7 protein (PMID 10578459, 10942032)
